(R)-N-Methylcoclaurine
KEGG compound C05243
Also called: (R)-1,2,3,4-Tetrahydro-1-[(4-hydroxyphenyl)methyl]-6-methoxy-2-methyl-7-isoquinolinol

Properties:
- Formula: C18H21NO3
- Exact mass: 299.1521
- Mol weight: 299.36

Reactions:
- (S)-N-Methylcoclaurine + (R)-N-Methylcoclaurine + [Reduced NADPH---hemoprotein reductase] + Oxygen <=> Berbamunine + [Oxidized NADPH---hemoprotein reductase] + 2 H2O (R04694, EC 1.14.19.66)
- (S)-Coclaurine + (R)-N-Methylcoclaurine + [Reduced NADPH---hemoprotein reductase] + Oxygen <=> 2'-Norberbamunine + [Oxidized NADPH---hemoprotein reductase] + 2 H2O (R05210, EC 1.14.19.66)
- 2 (R)-N-Methylcoclaurine + [Reduced NADPH---hemoprotein reductase] + Oxygen <=> Guattegaumerine + [Oxidized NADPH---hemoprotein reductase] + 2 H2O (R05215, EC 1.14.19.66)
- (S)-N-Methylcoclaurine + (R)-N-Methylcoclaurine <=> Tubocurarine (R08458)

Pathways:
- Isoquinoline alkaloid biosynthesis (map00950)

Classification:
- Phytochemical compounds > Alkaloids > Alkaloids derived from tyrosine > Isoquinoline alkaloids

Cross-references:
- CAS: 5096-70-8
- PubChem: 7636
- KNApSAcK: C00025619
- NIKKAJI: J564.027J
